A compound

Properties:
Formula: C16H14O7
Exact mass: 318.0740
Mol weight: 318.28

Reactions:
Questin hydroquinone + NADP+ <=> Questin + NADPH + H+ (R02417, EC 1.1.1.443)

Name of this compound: Demethylsulochrin
KEGG compound C15504
Also called: 2-(2,6-Dihydroxy-4-methylbenzoyl)-5-hydroxy-3-methoxybenzoate

Cross-references:
PubChem: 17396496
ChEBI: 48948
KNApSAcK: C00000571
NIKKAJI: J1.151.171F
